Relations of Homo sapiens FANCB in Comparative Toxicogenomics Database, through Pathway Commons
Pathway Commons computed the links between genes from records about chemicals. Many just mean that two genes share a chemical or a treatment in the cited papers.

FANCB has its expression controlled by CYP3A4 [PMID 33884520]; NFE2L2 [PMID 23023193]; NOG [PMID 27188386].
FANCB is affected by 2,3,7,8-tetrachlorodibenzodioxine [PMID 22574217]; aflatoxin B1 [PMID 27153756]; all-trans-retinoic acid [PMID 33167477]; aristolochic acid A [PMID 33212167]; bazedoxifene [PMID 19914376]; benzo[a]pyrene [PMID 27901495, 32234424]; calcitriol [PMID 21592394]; cannabidiol [PMID 36519830]; carbamazepine [PMID 24752500]; cyclosporin A [PMID 25562108]; diclofenac [PMID 24752500]; dioxygen [PMID 26516004]; dorsomorphin [PMID 27188386]; geldanamycin [PMID 26705709]; iron dichloride [PMID 35984750]; methotrexate [PMID 24449571]; methyl methanesulfonate [PMID 23649840]; methylmercury chloride [PMID 28001369]; niclosamide [PMID 36318118]; paracetamol [PMID 22230336]; quercetin [PMID 21632981]; testosterone [PMID 21592394]; troglitazone [PMID 19140230]; valproic acid [PMID 23179753, 26272509, 27188386, 29154799]; vorinostat [PMID 26272509, 27188386].